MNXR179461: RXN-5101

Reaction: diphosphate + (S)-alpha-terpineol = (2E)-geranyl phosphate
Not balanced or not checked.
Compounds:
- diphosphate (MNXM11; chebi:33019), HO7P2, charge -3, SMILES [H]OP(=O)([O-])OP(=O)([O-])[O-]
- (S)-alpha-terpineol (MNXM734480; chebi:128), C10H18O, charge 0, SMILES CC1=CC[C@@H](C(C)(C)O)CC1
- (2E)-geranyl phosphate (MNXM731876; chebi:88107), C10H17O4P, charge -2, SMILES CC(C)=CCC/C(C)=C/COP(=O)([O-])[O-]

The same reaction in each source database:
- ModelSEED rxn30849 (RXN-5101; reac_800): (E)-geranyl phosphate = PPi + (L)-alpha-Terpineol
